MNXR108220: [3-methyl-2-oxobutanoate dehydrogenase (2-methylpropanoyl-transferring)]-phosphate phosphohydrolase

Reaction: 2 H(+) + [3-Methyl-2-oxobutanoate dehydrogenase (2-methylpropanoyl-transferring)] + phosphate = [3-Methyl-2-oxobutanoate dehydrogenase (2-methylpropanoyl-transferring)] phosphate + H2O
Mass and charge balanced.
Compounds:
- H(+) (MNXM1; mnx:PROTON), H, charge 1, SMILES [H+]
- [3-Methyl-2-oxobutanoate dehydrogenase (2-methylpropanoyl-transferring)] (MNXM96099; keggC:C04726), C4H6N2O3*2, charge 0, SMILES [*]NC(=O)[C@H](CO)NC([*])=O
- phosphate (MNXM9; chebi:43474), HO4P, charge -2, SMILES [H]OP(=O)([O-])[O-]
- [3-Methyl-2-oxobutanoate dehydrogenase (2-methylpropanoyl-transferring)] phosphate (MNXM92055; keggC:C01308), C4H7N2O6P*2, charge 0, SMILES [*]NC(=O)[C@H](COP(=O)(O)O)NC([*])=O
- H2O (WATER; mnx:WATER), H2O, charge 0, SMILES [H]O[H]
EC numbers: 3.1.3.52 ([3-methyl-2-oxobutanoate dehydrogenase (2-methylpropanoyl-transferring)]-phosphatase)

The same reaction in each source database:
- KEGG R03515 ([3-methyl-2-oxobutanoate dehydrogenase (2-methylpropanoyl-transferring)]-phosphate phosphohydrolase): [3-Methyl-2-oxobutanoate dehydrogenase (2-methylpropanoyl-transferring)] phosphate + H2O <=> [3-Methyl-2-oxobutanoate dehydrogenase (2-methylpropanoyl-transferring)] + Orthophosphate
- ModelSEED rxn06398 ([3-Methyl-2-oxobutanoate dehydrogenase (2-methylpropanoyl-transferring)]-phosphate phosphohydrolase; (2-methylpropanoyl-transferring)]-phosphate phosphohydrolase; R03515; [3-Methyl-2-oxobutanoate dehydrogenase; [3-Methyl-2-oxobutanoate dehydrogenase (lipoamide)]-phosphate; phosphohydrolase): H2O + [3-Methyl-2-oxobutanoate dehydrogenase (lipoamide)] phosphate = Phosphate + [3-Methyl-2-oxobutanoate dehydrogenase (lipoamide)]
